# Midface hypoplasia, hearing impairment, elliptocytosis, and nephrocalcinosis
KEGG disease H02383
Category: Congenital malformation

Midface hypoplasia, hearing impairment, elliptocytosis, and nephrocalcinosis (MFHIEN) is an X-linked recessive syndrome caused by mutations in AMMECR1. AMMECR1 gene is localized in the critical region of contiguous deletion syndrome on Xq22.3 implicated in Alport syndrome, mental retardation, midface hypoplasia, and elliptocytosis (AMME complex).

## Genes
- AMMECR1 (AMMECR nuclear protein 1)

## Classification
- Human diseases in ICD-11 classification > 20 Developmental anomalies > Multiple developmental anomalies or syndromes > LD2F  Syndromes with multiple structural anomalies, without predominant body system involvement

## Cross-references
- ICD-11: LD2F.1Y
- OMIM: 300990

## References
- Andreoletti G et al. AMMECR1: a single point mutation causes developmental delay, midface hypoplasia and elliptocytosis. J Med Genet 54:269-277 (2017) doi:10.1136/jmedgenet-2016-104100
- Basel-Vanagaite L et al. X-linked elliptocytosis with impaired growth is related to mutated AMMECR1. Gene 606:47-52 (2017) doi:10.1016/j.gene.2017.01.001
